MNXR167986: reaction in the MetaNetX namespace

Reaction: 10R-hydroperoxy-(6Z,8E,12Z)-octadecatrienoate = (6Z,9Z,12Z)-octadecatrienoate + O2
Mass and charge balanced.

The same reaction in each source database:
- Rhea 41340: (6Z,9Z,12Z)-octadecatrienoate + O2 = 10R-hydroperoxy-(6Z,8E,12Z)-octadecatrienoate
- Rhea 43476: (6Z,9Z,12Z)-octadecatrienoate + O2 = 10-hydroperoxy-(6Z,8E,12Z)-octadecatrienoate
